Pathway: menaquinone biosynthesis
Organism: Shewanella denitrificans (strain OS217 / ATCC BAA-1090 / DSM 15013)

Class: Quinol/quinone metabolism

Sub-pathway: menaquinol from 1,4-dihydroxy-2-naphthoate
Step 2 of 2: Ubiquinone/menaquinone biosynthesis C-methyltransferase UbiE, gene ubiE (Sden_0461), UniProt Q12S23, EC 2.1.1.163, 2.1.1.201
  a 2-demethylmenaquinol + S-adenosyl-L-methionine = a menaquinol + S-adenosyl-L-homocysteine + H(+) [RHEA:42640]
  a 2-methoxy-6-(all-trans-polyprenyl)benzene-1,4-diol + S-adenosyl-L-methionine = a 5-methoxy-2-methyl-3-(all-trans-polyprenyl)benzene-1,4-diol + S-adenosyl-L-homocysteine + H(+) [RHEA:28286]
  Function: Methyltransferase required for the conversion of demethylmenaquinol (DMKH2) to menaquinol (MKH2) and the conversion of 2-polyprenyl-6-methoxy-1,4-benzoquinol (DDMQH2) to 2-polyprenyl-3-methyl-6-methoxy-1,4-benzoquinol (DMQH2).
  Evidence for the pathway: by sequence model
